A microbial biotransformation rule
4-unsubstituted Quinoline derivative -> Hydroquinolin-4-one derivative
Aerobic Likelihood: Neutral
EAWAG-BBD Reaction(s):
- 3-Methylquinoline (Cc1cnc2ccccc2c1) + H2O => 3-Methyl-2-oxo-1,2-dihydroquinoline (Cc1cc2ccccc2[nH]c1=O) + 2H+ + 2e-; catalysed by quinoline 2-oxidoreductase (EC 1.3.99.17); reference: Schach S, Tshisuaka B, Fetzner S, Lingens F. Eur J Biochem (1995) 232(2): 536-44.
- Quinaldine (Cc1ccc2ccccc2n1) + H2O + O2 => 1H-4-Oxoquinaldine (Cc1cc(=O)c2ccccc2[nH]1) + H2O2; catalysed by quinaldine 4-oxidase (EC 1.3.99.-); reference: de Beyer A, Lingens F. Biol Chem Hoppe Seyler (1993) 374(2): 101-9.
Comments:
This rule oxygenates at the 2 position of the hetero-ring in 3-methyl, 4-methyl and unsubstituted quinolines. Oxygenation occurs at the 4 position for 2-methyl and unsubstituted quinolines.
Enzymes whose known reactions match this rule in silico (enviLink): quinaldine 4-oxidase (EC 1.3.99.-); quinoline 2-oxidoreductase (EC 1.3.99.17).

Rule bt0166: 2-unsubstituted Quinoline derivative -> Hydroquinolin-2-one derivative.